Integrated Analysis of Microarray and RNA-Seq Data for the Identification of Hub Genes and Networks Involved in the Pancreatic Cancer
Integrated Analysis of Microarray and RNA-Seq Data for the Identification of Hub Genes and Networks Involved in the Pancreatic Cancer. Maryum Nisar, et al. Front Genet. 2021;12:663787. PMC8273913, F3

Pathway representing pancreatic cancer (PaCa) progression from normal pancreas cell to invasive stage of cancer. ECM molecules initiate multiple signaling pathways by interacting with integrin complexes. The growth factor receptors MET and EGFR/HER2 activation in initial stages of PaCa, activates signaling cascades, which lead to expression of anti-apoptotic, proliferative, and cell survival genes. Figure represent the information related to gene identified in number of datasets in WGCNA and differential gene expression (DE) analysis. Color filled in entities show the dataset number for WGCNA. Color of stars represent number of DE datasets.

Text mining of the figure suggests these Homo sapiens genes: EGF, ILK, RHO, CDC42
